Organism: Homo sapiens
Source: PanglaoDB, cell type

Members (17):
1. ADAMTS1, AMH, BOK, CYP19A1, FHL1, FOXL2, FSHR, GAPDH, HJURP, HSD17B1, HSD3B1, HTRA1, INHA, LOX, MCAM, P20826, TNNI3

Category: Granulosa cells